Benzoic Acid
Danio rerio, Comparative Toxicogenomics Database, MeSH D019817

Interactions in context:
- Benzoic Acid inhibits the reaction [Valproic Acid results in decreased expression of ADSL mRNA] (PMID 38888055)
- Benzoic Acid inhibits the reaction [Valproic Acid results in decreased activity of CAT protein] (PMID 38888055)
- Benzoic Acid inhibits the reaction [Valproic Acid results in increased expression of EIF4BB mRNA] (PMID 38888055)
- Benzoic Acid inhibits the reaction [Valproic Acid results in decreased expression of SHANK3A mRNA] (PMID 38888055)

Effects on cell and tissue processes:
- Benzoic Acid inhibits the reaction [Valproic Acid results in decreased acetylcholinesterase activity], in Embryo, Nonmammalian (PMID 38888055)
- Benzoic Acid inhibits the reaction [[Valproic Acid results in decreased catalase activity] which results in decreased activity of CAT protein], in Embryo, Nonmammalian (PMID 38888055)
- Benzoic Acid inhibits the reaction [[Valproic Acid results in increased detection of oxidative stress] which results in increased abundance of Malondialdehyde], in Embryo, Nonmammalian (PMID 38888055)
- Benzoic Acid inhibits the reaction [[Valproic Acid results in increased detection of oxidative stress] which results in increased abundance of Nitric Oxide], in Embryo, Nonmammalian (PMID 38888055)
- Benzoic Acid inhibits the reaction [Valproic Acid results in increased glutathione transferase activity], in Embryo, Nonmammalian (PMID 38888055)
- Benzoic Acid results in increased glutathione transferase activity, in Embryo, Nonmammalian (PMID 38888055)
- Benzoic Acid promotes the reaction [Valproic Acid affects hatching], in Embryo, Nonmammalian (PMID 38888055)
- Benzoic Acid affects heart development, in Embryo, Nonmammalian, Heart (PMID 38888055)
- Benzoic Acid inhibits the reaction [[Valproic Acid results in increased lipid oxidation] which results in increased abundance of Malondialdehyde], in Embryo, Nonmammalian (PMID 38888055)
- Benzoic Acid results in decreased locomotion involved in locomotory behavior, in Embryo, Nonmammalian (PMID 38888055)
- Benzoic Acid inhibits the reaction [[Valproic Acid affects N-acetylneuraminate metabolic process] which results in increased abundance of N-Acetylneuraminic Acid], in Embryo, Nonmammalian (PMID 38888055)
- Benzoic Acid inhibits the reaction [[Valproic Acid results in increased nitric oxide metabolic process] which results in increased abundance of Nitric Oxide], in Embryo, Nonmammalian (PMID 38888055)
- Benzoic Acid inhibits the reaction [Valproic Acid results in decreased superoxide dismutase activity], in Embryo, Nonmammalian (PMID 38888055)
- Benzoic Acid results in increased superoxide dismutase activity, in Embryo, Nonmammalian (PMID 38888055)
